MNXR193993: reaction in the MetaNetX namespace

Reaction: PMF (MNXM01) [side 1] + a peptide antibiotic (MNXM1136579) [side 1] = PMF (MNXM01) [side 2] + a peptide antibiotic (MNXM1136579) [side 2]
Mass and charge balanced. Transport between compartments.
Compounds:
- PMF (MNXM01; mnx:PMF), H, charge 1, SMILES [H+]
- a peptide antibiotic (MNXM1136579; metacycM:Peptide-Antibiotics)

The same reaction in each source database:
- MetaCyc TRANS-RXN-205A: a peptide antibiotic [outside] + H+ [outside] <=> a peptide antibiotic [inside] + H+ [inside]
